gamma-glutamylcyclotransferase
EC 4.3.2.9
Class: Lyases > Carbon-nitrogen lyases > Amidine-lyases
Systematic name: alpha-(gamma-L-glutamyl)-L-amino-acid gamma-glutamyl cyclotransferase (5-oxo-L-proline producing)
Also called: gamma-glutamyl-amino acid cyclotransferase; gamma-L-glutamylcyclotransferase; L-glutamic cyclase; (5-L-glutamyl)-L-amino-acid 5-glutamyltransferase (cyclizing); GGCT

[Reaction]
- alpha-(gamma-L-glutamyl)-L-amino acid = alpha-L-amino acid + 5-oxo-L-proline

[Reactions in KEGG]
- gamma-L-Glutamyl-L-cysteine <=> 5-Oxoproline + L-Cysteine (R02743)
- (5-L-Glutamyl)-L-amino acid <=> 5-Oxoproline + L-Amino acid (R03749)

[Substrates]
- alpha-(gamma-L-glutamyl)-L-amino acid

[Products]
- alpha-L-amino acid; 5-oxo-L-proline

[Pathways]
- Glutathione metabolism (map00480)
- Metabolic pathways (map01100)

[Comment]
- The enzyme, found in animals and plants, acts on derivatives of L-glutamate, L-2-aminobutanoate, L-alanine and glycine. The enzyme acts as a cyclotransferase, cleaving the amide bond via transamidation using the alpha-amine of the L-glutamyl residue, releasing it as the cyclic 5-oxo-L-proline.

[Orthologs]
- gamma-glutamylcyclotransferase (GGCT, K00682): human GGCT
- gamma-glutamylcyclotransferase, plant (GGCT, K22596): Arabidopsis AT1G44790, AT4G31290, AT5G26220

[History]
- EC 4.3.2.9 created 1972 as EC 2.3.2.4, transferred 2017 to EC 4.3.2.9

[References]
- Bodnaryk RP and McGirr L. Purification, properties and function of a unique gamma-glutamyl cyclotransferase from the housefly, Musca domestica L. Biochim Biophys Acta 315:352-362 (1973)
- Orlowski M et al. Isolation and properties of gamma-L-glutamylcyclotransferase from human brain. Biochemistry 8:1048-55 (1969) PMID:5781001
- Oakley AJ et al. The identification and structural characterization of C7orf24 as gamma-glutamyl cyclotransferase. An essential enzyme in the gamma-glutamyl cycle. J Biol Chem 283:22031-42 (2008) PMID:18515354
- Paulose B et al. A gamma-glutamyl cyclotransferase protects Arabidopsis plants from heavy metal toxicity by recycling glutamate to maintain glutathione homeostasis. Plant Cell 25:4580-95 (2013) PMID:24214398
